RIX7 (SGD:S000003957)
Organism: Saccharomyces cerevisiae S288C
Type: Gene Ontology causal activity model

Annotated activities:
- RIX7 has ATP hydrolysis activity [PMID 11447111]
- RIX7 acts in ribosomal large subunit biogenesis [PMID 18559667]
- RIX7 acts in ribosomal large subunit export from nucleus [PMID 11447111]
Other statements:
- RIX7 (located in nucleolus) [PMID 11447111]
- RIX7 (located in nucleolus) [PMID 14562095]
- RIX7 (located in nucleus) [PMID 11447111]
- RIX7 (located in nucleus) [PMID 14562095]
- RIX7 (part of preribosome, large subunit precursor) [PMID 18559667]